Published model iSS724: Exchange and demand reactions
Organism: an organism that the file does not name
122 reactions.

Boundary reactions, extracellular, both ways: ACALxt; ACxt; ADNxt; ADxt; AKGxt; ALAVxt; ALAxt; AMGxt; AONAxt; ARABxt; ARGxt; ASNxt; ASPxt; ATNxt; ATTxt; BIOxt; BTxt; C140xt; C160xt; C161xt; C180xt; C181xt; CARxt; CHOxt; CITxt; CO2xt; CYSxt; CYTDxt; CYTSxt; DANNAxt; DAxt; DCxt; DGxt; DINxt; DIPEPxt; DTTPxt; DTxt; DUxt; ERGOSTxt; ETHAMxt; ETHxt; FOLxt; FOURxt; FRUxt; FUCxt; FUMxt; GA6Pxt; GABAxt; GLACxt; GLALxt; GLAMNxt; GLCxt; GLNxt; GLTLxt; GLTxt; GLUxt; GLxt; GLYxt; GNxt; GSNxt; HISxt; HYXANxt; ILExt; INSxt; Kxt; LACxt; LCCAxt; LEUxt; LYSxt; MALxt; MANxt; MELIxt; METxt; MLTxt; MMETxt; MNTxt; MTHNxt; MYOIxt; NAGxt; NAMxt; NAxt; NH3xt; NMNxt; O2xt; OGTxt; OPEPxt; ORNxt; PAPxt; PEPTxt; PHExt; PIMExt; PIxt; PNTOxt; PROxt; PTRSCxt; PYRxt; RFLAVxt; RIBxt; RMNxt; SAMxt; SERxt; SLFxt; SORxt; SPRMDxt; SPRMxt; SUCCxt; SUCxt; THMxt; THRxt; THYxt; TRExt; TRPxt; TYRxt; URAxt; UREAxt; URIxt; VALxt; XANxt; XTSINExt; XYLxt; ZYMSTxt.

Boundary reactions, cytoplasm, leaves the system: BIOMASS.